Staurosporine
Mus musculus, Comparative Toxicogenomics Database, MeSH D019311

Staurosporine affects the expression of mRNA:
- Bub1b, Csnk2a2, Dedd, Ercc5, Fermt2 (PMID 15721199)

Staurosporine results in increased cleavage of protein:
- Casp3 (PMID 18178165)
- Parp1 (PMID 10704466)
- Sptan1 (PMID 21683092)

Staurosporine results in increased expression of protein:
- Bax (PMID 12579951)
- Hmox1 (PMID 24740755)

Staurosporine results in increased activity of protein:
- Casp3 (PMID 20886113)

Staurosporine results in increased phosphorylation of protein:
- Eif2s1 (PMID 21090173)

Staurosporine results in decreased phosphorylation of protein:
- Slc11a2 (PMID 27681840)

Interactions in context:
- Tacrine inhibits the reaction [Staurosporine results in increased expression of BAX protein] (PMID 12579951)
- BCL2L1 protein results in decreased susceptibility to Staurosporine (PMID 10679475)
- HR protein affects the reaction [Staurosporine results in increased activity of CASP3 protein] (PMID 20886113)
- Staurosporine promotes the reaction [CASP3 protein results in increased cleavage of SPTAN1 protein] (PMID 18182247)
- TRP53 protein affects the reaction [HR protein affects the reaction [Staurosporine results in increased activity of CASP3 protein]] (PMID 20886113)
- VASP mutant form promotes the reaction [Staurosporine promotes the reaction [CASP3 protein results in increased cleavage of SPTAN1 protein]] (PMID 18182247)
- Staurosporine inhibits the reaction [[INS1 protein co-treated with PRL protein] results in increased expression of CSN2 mRNA] (PMID 7648427)
- Staurosporine inhibits the reaction [Tetradecanoylphorbol Acetate results in increased activity of CYBB protein] (PMID 29183754)
- Staurosporine inhibits the reaction [Tetrachlorodibenzodioxin results in increased expression of CYP1A1 mRNA] (PMID 1312672)
- SOD2 mutant form inhibits the reaction [Staurosporine results in increased expression of HMOX1 protein] (PMID 24740755)
- Staurosporine inhibits the reaction [hydroquinone results in increased expression of HMOX1 mRNA] (PMID 23290930)
- Staurosporine inhibits the reaction [hydroquinone results in increased expression of HMOX1 protein] (PMID 23290930)
- HR protein affects the susceptibility to Staurosporine (PMID 20886113)
- Staurosporine inhibits the reaction [Lipopolysaccharides results in increased expression of ITGAL mRNA] (PMID 10198263)
- Staurosporine inhibits the reaction [Lipopolysaccharides results in increased expression of ITGAL protein] (PMID 10198263)
- Staurosporine inhibits the reaction [TNF protein results in increased expression of ITGAL mRNA] (PMID 10198263)
- Staurosporine inhibits the reaction [TNF protein results in increased expression of ITGAL protein] (PMID 10198263)
- Staurosporine inhibits the reaction [sodium arsenite results in increased phosphorylation of MAPK1 protein] (PMID 11035063)
- Staurosporine inhibits the reaction [sodium arsenite results in increased phosphorylation of MAPK3 protein] (PMID 11035063)
- Staurosporine inhibits the reaction [Cadmium Chloride results in increased expression of MT1 mRNA] (PMID 15142038)
- Staurosporine inhibits the reaction [Zinc Sulfate results in increased expression of MT1 mRNA] (PMID 15142038)
- Staurosporine inhibits the reaction [NGF results in increased susceptibility to Capsaicin] (PMID 12815188)
- SOD2 mutant form inhibits the reaction [Staurosporine results in increased cleavage of PARP1 protein] (PMID 24740755)
- Staurosporine affects the reaction [sodium arsenite results in increased cleavage of PARP1 protein] (PMID 11035063)
- [Hydrogen Peroxide co-treated with Staurosporine] results in increased acetylation of PPARGC1A protein (PMID 23293585)
- Resveratrol inhibits the reaction [[Hydrogen Peroxide co-treated with Staurosporine] results in increased acetylation of PPARGC1A protein] (PMID 23293585)
- PPP3CA protein results in decreased susceptibility to Staurosporine (PMID 10679475)
- Staurosporine inhibits the reaction [sodium arsenate results in increased expression of PRDX1 protein] (PMID 11796722)
- Staurosporine inhibits the reaction [lipopolysaccharide, E coli O55-B5 affects the localization of RELA protein] (PMID 24021941)
- Staurosporine inhibits the reaction [lipopolysaccharide, E coli O55-B5 results in increased phosphorylation of RELA protein] (PMID 24021941)
- [Hydrogen Peroxide co-treated with Staurosporine] results in decreased expression of SDHB protein (PMID 23293585)
- Resveratrol inhibits the reaction [[Hydrogen Peroxide co-treated with Staurosporine] results in decreased expression of SDHB protein] (PMID 23293585)
- [Hydrogen Peroxide co-treated with Staurosporine] results in decreased expression of SIRT1 protein (PMID 23293585)
- Resveratrol inhibits the reaction [[Hydrogen Peroxide co-treated with Staurosporine] results in decreased expression of SIRT1 protein] (PMID 23293585)
- [Staurosporine results in decreased phosphorylation of SLC11A2 protein] which results in decreased uptake of Iron (PMID 27681840)
- Staurosporine inhibits the reaction [Zinc Sulfate results in increased expression of SLC30A1 mRNA] (PMID 15142038)
- [Hydrogen Peroxide co-treated with Staurosporine] results in decreased expression of SOD2 protein (PMID 23293585)
- Resveratrol inhibits the reaction [[Hydrogen Peroxide co-treated with Staurosporine] results in decreased expression of SOD2 protein] (PMID 23293585)

Effects on cell and tissue processes:
- Staurosporine results in increased activation of cysteine-type endopeptidase activity involved in apoptotic process, in Cerebral Cortex, Neural Stem Cells, Cells, Cultured (PMID 25841707)
- Staurosporine results in increased apoptotic DNA fragmentation, in Spleen, T-Lymphocytes, Cells, Cultured (PMID 8376790)
- Staurosporine results in increased apoptotic DNA fragmentation, in Cerebellar Cortex, Neurons, Cells, Cultured (PMID 21534955)
- Staurosporine results in increased apoptotic DNA fragmentation, in Neurons, Neuroglia, Hybrid Cells, Cell Line, Tumor (PMID 12579951)
- Tacrine inhibits the reaction [Staurosporine results in increased apoptotic DNA fragmentation], in Neurons, Neuroglia, Hybrid Cells, Cell Line, Tumor (PMID 12579951)
- Staurosporine results in increased apoptotic process, in NIH 3T3 Cells (PMID 8844727)
- Staurosporine results in increased apoptotic process, in Embryonic Structures, Mesencephalon, Neurons, Hybridomas (PMID 10486196)
- Staurosporine results in increased apoptotic process, in Brain, Neurons, Cell Line, Tumor (PMID 15842767)
- Staurosporine results in increased apoptotic process, in Spleen, T-Lymphocytes, Cells, Cultured (PMID 8376790)
- Staurosporine results in increased apoptotic process, in Cerebral Cortex, Neurons, Cells, Cultured (PMID 9930745)
- Staurosporine results in increased apoptotic process, in Myoblasts, Cells, Cultured (PMID 18172213)
- Staurosporine results in increased apoptotic process, in Neurons, Neuroglia, Hybrid Cells, Cell Line, Tumor (PMID 12579951)
- Staurosporine results in increased apoptotic process, in Endothelial Cells, Cells, Cultured (PMID 18182247)
- Staurosporine results in increased apoptotic process, in Hippocampus, Cell Line (PMID 31299294)
- Tacrine inhibits the reaction [Staurosporine results in increased apoptotic process], in Neurons, Neuroglia, Hybrid Cells, Cell Line, Tumor (PMID 12579951)
- Tetrachlorodibenzodioxin inhibits the reaction [Staurosporine results in increased apoptotic process], in Myoblasts, Cells, Cultured (PMID 18172213)
- VASP mutant form promotes the reaction [Staurosporine results in increased apoptotic process], in Endothelial Cells, Cells, Cultured (PMID 18182247)
- BAK1 protein affects the reaction [Staurosporine results in increased cell death], in Embryo, Mammalian, Fibroblasts, Cells, Cultured (PMID 29938581)
- BAX protein affects the reaction [Staurosporine results in increased cell death], in Embryo, Mammalian, Fibroblasts, Cells, Cultured (PMID 29938581)
- Staurosporine results in increased cell death, in Embryo, Mammalian, Fibroblasts, Cells, Cultured (PMID 29938581)
- [Doxorubicin co-treated with Staurosporine] results in decreased cell population proliferation, in Neurons, Cell Line (PMID 23293585)
- [Hydrogen Peroxide co-treated with Staurosporine] results in decreased cell population proliferation, in Neurons, Cell Line (PMID 23293585)
- Niacinamide inhibits the reaction [Resveratrol inhibits the reaction [[Hydrogen Peroxide co-treated with Staurosporine] results in decreased cell population proliferation]], in Neurons, Cell Line (PMID 23293585)
- Resveratrol inhibits the reaction [[Hydrogen Peroxide co-treated with Staurosporine] results in decreased cell population proliferation], in Neurons, Cell Line (PMID 23293585)
- Staurosporine results in decreased cell population proliferation, in Pituitary Gland, Cell Line, Tumor (PMID 12169386)
- [SOD2 mutant form results in decreased fat cell differentiation] inhibits the reaction [Staurosporine results in increased cleavage of PARP1 protein], in 3T3-L1 Cells (PMID 24740755)
- [SOD2 mutant form results in decreased fat cell differentiation] inhibits the reaction [Staurosporine results in increased expression of HMOX1 protein], in 3T3-L1 Cells (PMID 24740755)
- Staurosporine results in increased neuron differentiation, in Neurons, Cell Line (PMID 23293585)
- 6,7-dihydroxyflavone inhibits the reaction [Staurosporine results in increased positive regulation of apoptotic process], in Basal Forebrain, Cell Line (PMID 20133810)
- benzyloxycarbonyl-valyl-alanyl-aspartyl-fluoromethane inhibits the reaction [Staurosporine results in increased positive regulation of apoptotic process], in Myoblasts, Cell Line (PMID 22025197)
- Staurosporine results in increased positive regulation of apoptotic process, in Melanocytes, Cell Line, Tumor (PMID 22484375)
- Staurosporine results in increased positive regulation of apoptotic process, in Myoblasts, Cell Line (PMID 22025197)
- Staurosporine results in increased positive regulation of apoptotic process, in Basal Forebrain, Cell Line (PMID 20133810)
- Staurosporine results in increased positive regulation of cell death, in Mammary Glands, Animal, Cells, Cultured (PMID 25330770)
- [Doxorubicin co-treated with Staurosporine] results in increased reactive oxygen species metabolic process, in Neurons, Cell Line (PMID 23293585)
- [Hydrogen Peroxide co-treated with Staurosporine] affects regulation of mitochondrial membrane potential, in Neurons, Cell Line (PMID 23293585)
- Resveratrol inhibits the reaction [[Hydrogen Peroxide co-treated with Staurosporine] affects regulation of mitochondrial membrane potential], in Neurons, Cell Line (PMID 23293585)
- SIRT1 mutant form inhibits the reaction [Resveratrol inhibits the reaction [[Hydrogen Peroxide co-treated with Staurosporine] affects regulation of mitochondrial membrane potential]], in Neurons, Cell Line (PMID 23293585)
